Relations of Homo sapiens PPP4C in HumanCyc, through Pathway Commons
These relations were computed from reaction records, so a cited paper may support only one of the underlying steps.

PPP4C catalyses a step that precedes the step catalysed by GALNT1 [PMID 7592619, 8690719]; GALNT10; GALNT11; GALNT12; GALNT13; GALNT14; GALNT15; GALNT16; GALNT17; GALNT18; GALNT2; GALNT3; GALNT4; GALNT5; GALNT6; GALNT7; GALNT8; GALNT9; GALNTL6; OGT [PMID 2137449]; SELENOO [PMID 30270044].